Correlation between pyroptosis and anti-tumor immunity
The caspase-3/GSDME signal pathway as a switch between apoptosis and pyroptosis in cancer. Mingxia Jiang, et al. Cell Death Discov. 2020;6:112. PMC7595122, F2

Correlation between pyroptosis and anti-tumor immunity. Pyroptosis can enhance anti-tumor immunity and exert anti-tumor effects.

Candidate Homo sapiens genes, from OCR of the figure and alias matching: CASP3, GSDME, IL18
